MNXR153312: CDP-diacylglycerol synthetase (n-C18:1)

Reaction: CTP (MNXM1103718) + 1,2-dioctadec-11-enoyl-sn-glycerol 3-phosphate (MNXM90511) = diphosphate (MNXM11) + CDP-1,2-dioctadec-11-enoylglycerol (MNXM736319)
Mass and charge balanced.
Compounds:
- CTP (MNXM1103718; chebi:37563), C9H12N3O14P3, charge -4, SMILES NC1=NC(=O)N([C@@H]2O[C@H](COP(=O)([O-])OP(=O)([O-])OP(=O)([O-])[O-])[C@@H](O)[C@H]2O)C=C1
- 1,2-dioctadec-11-enoyl-sn-glycerol 3-phosphate (MNXM90511; biggM:pa181), C39H72O8P, charge -1, SMILES CCCCCCC=CCCCCCCCCCC(=O)OCC(COP(=O)([O-])O)OC(=O)CCCCCCCCCC=CCCCCCC
- diphosphate (MNXM11; chebi:33019), HO7P2, charge -3, SMILES [H]OP(=O)([O-])OP(=O)([O-])[O-]
- CDP-1,2-dioctadec-11-enoylglycerol (MNXM736319; biggM:cdpdodec11eg), C48H83N3O15P2, charge -2, SMILES CCCCCCC=CCCCCCCCCCC(=O)OCC(COP(=O)([O-])OP(=O)([O-])OCC1OC(N2C=CC(N)=NC2=O)C(O)C1O)OC(=O)CCCCCCCCCC=CCCCCCC
EC numbers: 2.7.7.41 (phosphatidate cytidylyltransferase)

The same reaction in each source database:
- BiGG DASYN181 (CDP-diacylglycerol synthetase (n-C18:1)): CDP-1,2-dioctadec-11-enoylglycerol + Diphosphate = CTP C9H12N3O14P3 + H+ + 1,2-dioctadec-11-enoyl-sn-glycerol 3-phosphate
- VMH DASYN181: h + CTP + 1,2-dioctadec-11-enoyl-sn-glycerol 3-phosphate => Diphosphate + CDP-1,2-dioctadec-11-enoylglycerol
